Organism: Corynebacterium jeikeium (strain K411)

Sub-pathway: L-leucine from 3-methyl-2-oxobutanoate
Step 2 of 4: 3-isopropylmalate dehydratase large subunit, gene leuC (jk1221), UniProt Q4JUX2, EC 4.2.1.33
  (2R,3S)-3-isopropylmalate = (2S)-2-isopropylmalate [RHEA:32287]
  Cofactors: [4Fe-4S] cluster
  Function: Catalyzes the isomerization between 2-isopropylmalate and 3-isopropylmalate, via the formation of 2-isopropylmaleate.
  Evidence for the pathway: by sequence model
Step 2 of 4: 3-isopropylmalate dehydratase small subunit, gene leuD (jk1220), UniProt Q4JUX3, EC 4.2.1.33
  (2R,3S)-3-isopropylmalate = (2S)-2-isopropylmalate [RHEA:32287]
  Function: Catalyzes the isomerization between 2-isopropylmalate and 3-isopropylmalate, via the formation of 2-isopropylmaleate.
  Evidence for the pathway: by sequence model
Step 3 of 4: 3-isopropylmalate dehydrogenase, gene leuB (jk1288), UniProt Q4JUQ0, EC 1.1.1.85
  (2R,3S)-3-isopropylmalate + NAD(+) = 4-methyl-2-oxopentanoate + CO2 + NADH [RHEA:32271]
  Cofactors: Mg(2+), Mn(2+)
  Location: Cytoplasm
  Function: Catalyzes the oxidation of 3-carboxy-2-hydroxy-4-methylpentanoate (3-isopropylmalate) to 3-carboxy-4-methyl-2-oxopentanoate. The product decarboxylates to 4-methyl-2 oxopentanoate.
  Evidence for the pathway: by sequence model

Pathway: L-leucine biosynthesis (amino-acid biosynthesis) in Corynebacterium jeikeium (strain K411).
